Caption: Expression changes of genes involved in carbohydrate biosynthesis in the stems of Dendrobium nobile. Red letters represent up-regulated expression (FDR were < 0.5 and fold change were ≥ 1.5), green letters represent down-regulated expression (FDR were < 0.5 and fold change were ≤ -1.5),and black letters represent no significant change in metabolite accumulation and gene expression. The orange box and letters indicate a pathway. Heatmaps show the level of increase and decrease of enzyme gene expression. Color scale on the top left represented normalized values of FPKM values and six boxes of each enzyme gene represented three biological replicates of DnS1 and DnS2, respectively. SPS, sucrose-phosphate synthase; SPP, sucrose-6-phosphatase; SUS, sucrose synthase; UGP2, UTP-glucose-1-phosphate uridylyltransferase; INV, β-fructofuranosidase; BGLX, β-glucosidase; CELB, cellulase; CELS, cellulose synthase; GTP, glucose-1-phosphate guanylyltransferase; GAS, 1,3-beta-glucan synthase; EGLC, glucan endo-1,3-beta-D-glucosidase; PGT, phenol beta-glucosyltransferase; GLGC, glucose-1-phosphate adenylyltransferase; GLGA, starch synthase; GLGB, 1,4-alpha-glucan branching enzyme; AMYA, α-amylase; MGAM, maltase-glucoamylase; ISA, isoamylase; MAPA, maltose phosphorylase; OTSA, trehalose 6-phosphate synthase; OTSB, trehalose 6-phosphate phosphatase; TREP, alpha, alpha-trehalose phosphorylase; ALDO, fructose-bisphosphate aldolase; PFP, diphosphate-dependent phosphofructokinase; PFK9, 6-phosphofructokinase; TIGAR, fructose-2,6-bisphosphatase; FRUBP, fructose-2,6-bisphosphate 6-phosphatase; DFPP, D-fructose 2-phosphate phosphatase; SORD, L-iditol 2-dehydrogenase; AKR1B, aldehyde reductase; MI, mannose isomerase; GMUG, mannan endo-1,4-beta-mannosidase; GM, GDPmannose:mannan 1,4-beta-D-mannosyltransferase; GMPP, mannose-1-phosphate guanylyltransferase; PMM, phosphomannomutase; MANA, mannose-6-phosphate isomerase; MANX, mannose PTS system EIIAB; KHK, ketohexokinase; TKTB, transketolase; XFP, xylulose-5-phosphate; XYLB, xylulokinase; GALM, aldose 1-epimerase; GLPE, glucose-6-phosphate 1-epimerase; GCK, glucokinase; PGM, phosphoglucomutase; GPI, glucose-6-phosphate isomerase; GAPDH, glyceraldehyde 3-phosphate dehydrogenase; PGK, phosphoglycerate kinase; PGAM, 2,3-bisphosphoglycerate-dependent phosphoglycerate mutase; ENO, enolase; PYK, pyruvate kinase; ACEE, pyruvate dehydrogenase E1; PDC, pyruvate decarboxylase; ALDH, aldehyde dehydrogenase; ACDA, acetate-CoA ligase subunit α; DLD, dihydrolipoamide dehydrogenase; DLAT, pyruvate dehydrogenase E2; DAK, dihydroxyacetone kinase.
Paper: Metabolic and transcriptomic analyses elucidate a novel insight into the network for biosynthesis of carbohydrate and secondary metabolites in the stems of a medicinal orchid Dendrobium nobile. Yu-Wen Zhang, et al. Plant Divers. 2023 May;45(3):326-336. PMC10311107, F5
Pathway figure: Metabolic and transcriptomic analyses elucidate a novel insight into the network for biosynthesis of carbohydrate and secondary metabolites in the stems of a medicinal orchid Dendrobium nobile
